Thiamine metabolism in Corynebacterium striatum
Subsystem of iCstrKCNa01FB23 (BioModels MODEL2304270005), a genome-scale metabolic model of Corynebacterium striatum. It holds 6 reactions and 6 genes.

- Glyceraldehyde 3-phosphate + H+ + Pyruvate → CO2 + 1-deoxy-D-xylulose 5-phosphate in the cytosol. 1-deoxy-D-xylulose 5-phosphate synthase (EC 2.2.1.7), encoded by WP_086891266.
- 4-Amino-5-hydroxymethyl-2-methylpyrimidine + ATP → 4-Amino-2-methyl-5-phosphomethylpyrimidine + ADP + 2 H+ in the cytosol. Hydroxymethylpyrimidine kinase (ATP) (EC 2.7.1.49), encoded by WP_086891376 or WP_086892367.
- 4-Amino-2-methyl-5-phosphomethylpyrimidine + ATP + H+ → 2-Methyl-4-amino-5-hydroxymethylpyrimidine diphosphate + ADP in the cytosol. Phosphomethylpyrimidine kinase (EC 2.7.4.7), encoded by WP_086891376.
- 2-Methyl-4-amino-5-hydroxymethylpyrimidine diphosphate + 4-Methyl-5-(2-phosphoethyl)-thiazole → Diphosphate + Thiamin monophosphate in the cytosol. Thiamine-phosphate diphosphorylase (EC 2.5.1.3), encoded by WP_082254282.
- ATP + Thiamin monophosphate → ADP + Thiamine diphosphate in the cytosol. Thiamine-phosphate kinase (EC 2.7.4.16), encoded by WP_086891478.
- H2O + Thiamine diphosphate → H+ + Phosphate + Thiamin monophosphate in the cytosol. Thiamin pyrophosphatase (EC 3.6.1.15), encoded by WP_086890479.

Genes: WP_086891266, WP_086891376, WP_086892367, WP_086890479, WP_086891478, WP_082254282